Organism: Mycobacterium leprae (strain TN)

Member: Purine nucleoside phosphorylase, gene punA (ML0707), UniProt P46862, EC 2.4.2.1
  a purine 2'-deoxy-D-ribonucleoside + phosphate = a purine nucleobase + 2-deoxy-alpha-D-ribose 1-phosphate [RHEA:36431]

Pathway: purine nucleoside salvage (purine metabolism) in Mycobacterium leprae (strain TN).
